Exploration of Freshness Identification Method for Refrigerated Vegetables Based on Metabolomics
Exploration of Freshness Identification Method for Refrigerated Vegetables Based on Metabolomics. Zixuan Meng, et al. Metabolites. 2024 Dec;14(12). PMC11676421, F5

Metabolic pathway diagram of key differentially expressed substances
